Organism: Bacillus anthracis (strain CDC 684 / NRRL 3495)

Sub-pathway: biotin from 7,8-diaminononanoate
Step 1 of 2: ATP-dependent dethiobiotin synthetase BioD, gene bioD (BAMEG_4380), UniProt C3LJP5, EC 6.3.3.3
  (7R,8S)-7,8-diammoniononanoate + CO2 + ATP = (4R,5S)-dethiobiotin + ADP + phosphate + 3 H(+) [RHEA:15805]
  Cofactors: Mg(2+)
  Location: Cytoplasm
  Evidence for the pathway: by sequence model

Pathway: biotin biosynthesis (cofactor biosynthesis) in Bacillus anthracis (strain CDC 684 / NRRL 3495).
